Possible Homo sapiens genes, matched automatically to the figure's text: CTNNB1, CSNK1A1, KRT1, CSNK1A1L, APC, PROC, AXIN1, AXIN2, HNF4A, PIK3CA, PIK3CB, PIK3CD, PIK3CG, PIK3R3, PIK3R4, PIK3R5, PIK3R6, PIK3R1, PIK3R2, AKT1, AKT2, AKT3

Caption: G-protein–dependent signaling via β-catenin. A, Without the presence of an agonist for EP2, G-proteins remain inactive and β-catenin is phosphorylated and picked up by a nucleosome for destruction. At the same time, glycogen synthase I remains inactive and no glycogen is produced. B, The presence of PGE2 activates the αs guanosine triphosphate (GTP) subunit and releases β-catenin and GSK-3β from Axin. During this time, the free βγ subunits activate the PI3K-PDK1-AKT signaling pathway, resulting in the inhibitory phosphorylation of the free GSK-3β. GYS1 is then enabled to conduct glycogen synthesis without inhibition from GSK-3β. Without GSK-3β to inhibit it, the released β-catenin is allowed to undergo nuclear translocation, promoting gene expression and cell growth. AKT, Protein kinase B; APC, Adenomatous polyposis coli protein; CK1, casein kinase 1; GDP, guanosine diphosphate; GSK-3β, glycogen synthase kinase-3β; GYS1, glycogen synthase 1; LEF, lymphoid enchancer factor; PI3K, phosphoinositide 3-kinase; TCF, T-cell factor.
Paper: EP2 inhibition restores myeloid metabolism and reverses cognitive decline. Ryan Lushington, et al. J Allergy Clin Immunol Glob. 2023 May;2(2):100082. PMC10509962, F1
Pathway figure: EP2 inhibition restores myeloid metabolism and reverses cognitive decline
